MNXR155450: CYSTGLUex

Reaction: L-cysteate [side 1] + L-glutamate [side 2] = L-cysteate [side 2] + L-glutamate [side 1]
Mass and charge balanced. Transport between compartments.
Compounds:
- L-cysteate (MNXM713; chebi:58090), C3H6NO5S, charge -1, SMILES [NH3+][C@@H](CS(=O)(=O)[O-])C(=O)[O-]
- L-glutamate (MNXM741173; chebi:29985), C5H8NO4, charge -1, SMILES [NH3+][C@@H](CCC(=O)[O-])C(=O)[O-]

The same reaction in each source database:
- BiGG CYSTGLUex_1 (CYSTGLUex): L-Glutamate [extracellular] + L-Cysteate [cytosol] = L-Glutamate [cytosol] + L-Cysteate [extracellular]
